Caption: Proposed biosynthetic pathway for ustiloxin B. (a) Overall biosynthetic scheme, (b) Proposed mechanism of UstD catalyzed reaction. P450 = cytochrome P450 monooxygenase, FMO = flavoprotein monooxygenase, PLP = pyridoxal 5′-phosphate. Adapted from Reference [].
Paper: Recent Advances in the Discovery and Biosynthetic Study of Eukaryotic RiPP Natural Products. Shangwen Luo, et al. Molecules. 2019 Apr;24(8):1541. PMC6514808, F9
Pathway figure: Proposed biosynthetic pathway for ustiloxin B
